MYOCOS (Homo sapiens): relations recorded in Comparative Toxicogenomics Database

MYOCOS is affected by aristolochic acid A [PMID 33212167].